Figure-Schematic illustration depicting the role of Phosphodiesterases in Endocrine system and associated diseases
Editorial: Cyclic nucleotide phosphodiesterases (PDEs) signaling in the endocrine system. Federica Campolo, et al. Front Endocrinol (Lausanne). 2025;16(NA). PMC11813745, F1

Figure-Schematic illustration depicting the role of Phosphodiesterases in Endocrine system and associated diseases. Adenylate cyclase (AC) activated by external stimuli such as hormones and insulin generate cAMP from ATP molecule. Activation of guanylate cyclase (GC) by ANP/BNP/CNP results in the synthesis of cGMP from GTP. The level of cAMP and cGMP second messengers in the cellular system is maintained by group of enzymes named phosphodiesterases (PDE). PDE enzymes are grouped based on their substrate specificity to cyclic nucleotides. PDE 4,7 and 8 exclusively hydrolyze cAMP, whereas PDE 5 ,6 and 9 are unique to cGMP degradation and PDE 1,2,3,10 and 11 are dual substrate specific that can catalyze the conversion of both cAMP and cGMP to AMP and GMP respectively. cAMP acts through protein kinase A (PKA), while cGMP executes the function predominantly via downstream target protein kinase G (PKG). Inhibition of PDE5 enhances the level of cGMP and offers cardioprotection and improves vasodilation in pulmonary arterial hypertension. PDE5 maintains blood pressure and fluid balance in the body through regulation of renin angiotensin-aldosterone system (RAAS). Induction of PDE5 results in tumor progression and PDE5i promotes apoptosis and impedes cell proliferation and enhances anti-inflammation. Abundant expression of PDE8 was noted in Leydig cell tumors (LCTs) and was involved in spermiogenesis and Leydig cell transformation. Germ line mutations in PDE 8 and PDE11 causes disruption in cAMP-PKA signaling pathway causing hepatocellular carcinoma (HCC) and adrenal gland adenomas

Automatic matches of the figure's words to Homo sapiens gene names (unchecked): ACE, ACE2, CNP, NACA2, AR, CXCL10, CXCL8
